Pathway: L-arginine biosynthesis
Organism: Brucella canis (strain ATCC 23365 / NCTC 10854 / RM-666)

Class: Amino-acid biosynthesis

Sub-pathway: N(2)-acetyl-L-ornithine from L-glutamate
Step 2 of 4: Acetylglutamate kinase, gene argB (BCAN_B1046), UniProt A9MCV1, EC 2.7.2.8
  N-acetyl-L-glutamate + ATP = N-acetyl-L-glutamyl 5-phosphate + ADP [RHEA:14629]
  Location: Cytoplasm
  Function: Catalyzes the ATP-dependent phosphorylation of N-acetyl-L-glutamate.
  Evidence for the pathway: by sequence model
Step 3 of 4: N-acetyl-gamma-glutamyl-phosphate reductase, gene argC (BCAN_A0801), UniProt A9MAG5, EC 1.2.1.38
  N-acetyl-L-glutamate 5-semialdehyde + phosphate + NADP(+) = N-acetyl-L-glutamyl 5-phosphate + NADPH + H(+) [RHEA:21588]
  Location: Cytoplasm
  Evidence for the pathway: by sequence model

Sub-pathway: carbamoyl phosphate from bicarbonate
Step 1 of 1: Carbamoyl phosphate synthase small chain, gene carA (BCAN_A1521), UniProt A9M6F1, EC 6.3.5.5
  hydrogencarbonate + L-glutamine + 2 ATP + H2O = carbamoyl phosphate + L-glutamate + 2 ADP + phosphate + 2 H(+) [RHEA:18633]
  L-glutamine + H2O = L-glutamate + NH4(+) [RHEA:15889]
  Function: Small subunit of the glutamine-dependent carbamoyl phosphate synthetase (CPSase). CPSase catalyzes the formation of carbamoyl phosphate from the ammonia moiety of glutamine, carbonate, and phosphate donated by ATP, constituting the first step of 2 biosynthetic pathways, one leading to arginine and/or urea and the other to pyrimidine nucleotides. The small subunit (glutamine amidotransferase) binds and cleaves glutamine to supply the large subunit with the substrate ammonia.
  Evidence for the pathway: by sequence model

Sub-pathway: L-arginine from L-ornithine and carbamoyl phosphate
Step 2 of 3: Argininosuccinate synthase, gene argG (BCAN_A0075), UniProt A9M6S7, EC 6.3.4.5
  L-citrulline + L-aspartate + ATP = 2-(N(omega)-L-arginino)succinate + AMP + diphosphate + H(+) [RHEA:10932]
  Location: Cytoplasm
  Evidence for the pathway: by sequence model
Step 3 of 3: Argininosuccinate lyase, gene argH (BCAN_A2026), UniProt A9M968, EC 4.3.2.1
  2-(N(omega)-L-arginino)succinate = fumarate + L-arginine [RHEA:24020]
  Location: Cytoplasm
  Evidence for the pathway: by sequence model
